Candidate Homo sapiens genes, from OCR of the figure and alias matching: MTOR, EIF4E, RHEB, TSC2, EIF4B, GRB2, RAC1, BCR, SYK, CD19, PDK1, CD37, RBL2, PTEN, BAD, RXRA, MDM2

Caption: PI3K-AKT signaling pathway
Paper: Exploring the mechanism of Poria cocos in treating allergic rhinitis based on network pharmacology and molecular docking. Zhijuan Zhang, et al. Medicine (Baltimore). 2025 Oct 31;104(44). PMC12582705, F7
Pathway figure: Exploring the mechanism of Poria cocos in treating allergic rhinitis based on network pharmacology and molecular docking
